Data on one enzyme class from the literature (BRENDA)
Reaction: geranyl diphosphate = (-)-bornyl diphosphate

Croteau, R.; Shaskus, J. Biosynthesis of monoterpenes: demonstration of a geranyl pyrophosphate:(-)-bornyl pyrophosphate cyclase in soluble enzyme preparations from tansy (Tanacetum vulgare) (1985), Arch. Biochem. Biophys., 236, 535-543.
Organisms: Salvia officinalis, Tanacetum vulgare
Natural substrates and products: geranyl diphosphate -> (-)-bornyl diphosphate (product: i.e. (2R,4S)-1,7,7-trimethylbicyclo[2.2.1]hept-2-yl diphosphate) [Salvia officinalis, Tanacetum vulgare]
Substrates and products: (3S)-linalyl diphosphate -> (-)-bornyl diphosphate [Salvia officinalis, Tanacetum vulgare]; geranyl diphosphate -> (-)-bornyl diphosphate (isomerization of the substrate to the (+)-(3S)-linalyl intermediate precedes cyclization, isomerization and cyclization take place at the same active site; product: i.e. (2R,4S)-1,7,7-trimethylbicyclo[2.2.1]hept-2-yl diphosphate) [Salvia officinalis, Tanacetum vulgare]
Source tissue: leaf [Salvia officinalis, Tanacetum vulgare]
pH optimum: 6.5 (assay at) [Salvia officinalis]; 7.2 [Tanacetum vulgare]
Temperature optimum: 30 °C (assay at) [Salvia officinalis, Tanacetum vulgare]
Purification: partial [Salvia officinalis, Tanacetum vulgare]

Croteau, R.B.; Shaskus, J.J.; Renstrom, B.; Felton, N.M.; Cane, D.E.; Saito, A.; Chang, C. Mechanism of the pyrophosphate migration in the enzymatic cyclization of geranyl and linalyl pyrophosphate to (+)- and (-)-bornyl pyrophosphate (1985), Biochemistry, 24, 7077-7085.
Organisms: Salvia officinalis, Tanacetum vulgare
Natural substrates and products: geranyl diphosphate -> (-)-bornyl diphosphate (product: i.e. (2R,4S)-1,7,7-trimethylbicyclo[2.2.1]hept-2-yl diphosphate) [Salvia officinalis, Tanacetum vulgare]
Substrates and products: (3S)-linalyl diphosphate -> (-)-bornyl diphosphate [Salvia officinalis, Tanacetum vulgare]

Croteau, R.; Felton, N.M.; Wheeler, C.J. Stereochemistry at C-1 of geranyl pyrophosphate and neryl pyrophosphate in the cyclization to (+)- and (-)-bornyl pyrophosphate (1985), J. Biol. Chem., 260, 5956-5962.
Organisms: Salvia officinalis, Tanacetum vulgare
Natural substrates and products: geranyl diphosphate -> (-)-bornyl diphosphate (product: i.e. (2R,4S)-1,7,7-trimethylbicyclo[2.2.1]hept-2-yl diphosphate) [Salvia officinalis, Tanacetum vulgare]
Substrates and products: geranyl diphosphate -> (-)-bornyl diphosphate (reaction mechanism whereby geranyl diphosphate is first stereospecifically isomerized to linalyl diophosphate which, following rotation about C-2-C-3 to the cisoid conformer, cyclizes from the anti-endo configuration; product: i.e. (2R,4S)-1,7,7-trimethylbicyclo[2.2.1]hept-2-yl diphosphate) [Salvia officinalis]; geranyl diphosphate -> (-)-bornyl diphosphate (reaction mechanism whereby geranyl diphosphate is first stereospecifically isomerized to linalyl pyrophosphawte which, following rotation about C-2-C-3 to the cisoid conformer, cyclizes from the anti-endo configuration; product: i.e. (2R,4S)-1,7,7-trimethylbicyclo[2.2.1]hept-2-yl diphosphate) [Tanacetum vulgare]; neryl diphosphate -> (-)-bornyl diphosphate (neryl diphosphate cyclizes either directly or via the linalyl intermediate without the attendant rotation) [Salvia officinalis]; neryl diphosphate -> (-)-bornyl diphosphate (neryl pyrophosphate cyclizes either directly or via the linalyl intermediate without the attendant rotation) [Tanacetum vulgare]

Croteau, R.; Satterwhite, D.M.; Cane, D.E.; Chang, C.C. Biosynthesis of monoterpenes. Enantioselectivity in the enzymatic cyclization of (+)- and (-)-linalyl pyrophosphate to (+)- and (-)-bornyl pyrophosphate (1986), J. Biol. Chem., 261, 13438-13445.
Organisms: Tanacetum vulgare
Natural substrates and products: geranyl diphosphate -> (-)-bornyl diphosphate
Substrates and products: (+)-(3S)-linalyl diphosphate -> (-)-bornyl diphosphate; (3S)-linalyl diphosphate -> (-)-(1S,4S)-bornyl diphosphate; neryl diphosphate -> ?
KM: 0.0023 mM for geranyl diphosphate (pH and temperature not specified in the publication); 0.0037 mM for neryl diphosphate (pH and temperature not specified in the publication); 0.007 mM for (+)-(3S)-linalyl diphosphate (pH and temperature not specified in the publication)
Source tissue: epidermis; leaf

Croteau, R.; Gershenzon, J.; Wheeler, C.J.; Satterwhite, D.M. Biosynthesis of monoterpenes: stereochemistry of the coupled isomerization and cyclization of geranyl pyrophosphate to camphane and isocamphane monoterpenes (1990), Arch. Biochem. Biophys., 277, 374-381.
Organisms: Tanacetum vulgare
Natural substrates and products: geranyl diphosphate -> (-)-bornyl diphosphate (product: i.e. (2R,4S)-1,7,7-trimethylbicyclo[2.2.1]hept-2-yl diphosphate)
Substrates and products: (3S)-linalyl diphosphate -> (-)-bornyl diphosphate; geranyl diphosphate -> (-)-bornyl diphosphate (isomerization and cyclization takes place at the same active site; product: i.e. (2R,4S)-1,7,7-trimethylbicyclo[2.2.1]hept-2-yl diphosphate)
Source tissue: leaf
Molecular weight: 65000 Da

Enzyme: EC 5.5.1.22: (-)-bornyl diphosphate synthase.
Class: Isomerases > Intramolecular lyases > Intramolecular lyases (only sub-subclass identified to date)
Synonyms: (-)-bornyl pyrophosphate cyclase, (-)-BPP cyclase, bornyl pyrophosphate synthase, bornyl pyrophosphate synthetase
BRENDA pathways: camphor biosynthesis
MetaCyc pathways: (-)-camphor biosynthesis
Croteau 1985a, Names used: (-)-bornyl pyrophosphate cyclase [Salvia officinalis, Tanacetum vulgare]
Croteau 1986, Names used: (-)-BPP cyclase
Croteau 1990, Names used: (-)-bornyl pyrophosphate cyclase